Gene cluster studied by experiment.
Organism: Bacteroides thetaiotaomicron
Genome: AE015928.1, 5419109-5433257
Loci: BT_4132-BT_4137
Evidence: gene chips
PMID: 23996813

Genes in order:

BT_4132, 1-1179 (-): CAZyme, CBM32
BT_4133, 1195-2457 (-): hypothetical protein
BT_4134, 2490-4412 (-): SusD homolog
BT_4135, 4423-7569 (-): transporter, TC 1.B.14.6.1
BT_4136, 7901-9718 (-): CAZyme, GH29 + CBM32
BT_4137, 10217-14149 (+): transcription factor, HTH_AraC,HTH_AraC,HTH_AraC,DBD-SUPERFAMILY + 0036286,DBD-SUPERFAMILY + 0035607,DBD-SUPERFAMILY + 0035607

Name of this entry: mucin degradation locus of Bacteroides thetaiotaomicron (PUL0252).